MNXR174861: ATP phosphohydrolase (disaccharide-importing)

Reaction: neo-lambda-carrabiose (MNXM1106987) [side 1] + H(+) (MNXM1) [side 1] + ADP (MNXM40333) [side 1] + phosphate (MNXM9) [side 1] = neo-lambda-carrabiose (MNXM1106987) [side 2] + ATP (MNXM3) [side 1] + H2O (WATER) [side 1]
Mass and charge balanced. Transport between compartments.
Compounds:
- neo-lambda-carrabiose (MNXM1106987; metacycM:CPD-13453), C12H19O20S3, charge -3, SMILES O=S(=O)([O-])OC[C@H]1O[C@H](O[C@H]2[C@@H](O)[C@@H](CO)OC(O)[C@@H]2OS(=O)(=O)[O-])[C@H](OS(=O)(=O)[O-])[C@@H](O)[C@H]1O
- H(+) (MNXM1; mnx:PROTON), H, charge 1, SMILES [H+]
- ADP (MNXM40333; chebi:456216), C10H12N5O10P2, charge -3, SMILES NC1=NC=NC2=C1N=CN2[C@@H]1O[C@H](COP(=O)([O-])OP(=O)([O-])[O-])[C@@H](O)[C@H]1O
- phosphate (MNXM9; chebi:43474), HO4P, charge -2, SMILES [H]OP(=O)([O-])[O-]
- ATP (MNXM3; chebi:30616), C10H12N5O13P3, charge -4, SMILES NC1=NC=NC2=C1N=CN2[C@@H]1O[C@H](COP(=O)([O-])OP(=O)([O-])OP(=O)([O-])[O-])[C@@H](O)[C@H]1O
- H2O (WATER; mnx:WATER), H2O, charge 0, SMILES [H]O[H]
EC numbers: 3.6.3.18 (Transferred entry: 7.5.2.2)

The same reaction in each source database:
- ModelSEED rxn18542 (ATP phosphohydrolase (disaccharide-importing); 3.6.3.18-RXN.ce.metaexp.CPD-13453_CPD-13453; oligosaccharide-transporting ATPase): H2O [inside] + ATP [inside] + neo-lambda-carrabiose [outside] = ADP [inside] + Phosphate [inside] + H+ [inside] + neo-lambda-carrabiose [inside]
